GABRA3+GABRB1+GABRG2
Organism: Homo sapiens
Identifier: complex of P18505_P18507_P34903

Regulation collected from pathway and interaction resources:
CAV3+DAG1+DMD+DTNA+DTNB+LAMA2+NOS1+SGCA+SGCB+SGCD+SGCG+SNTA1+SNTB1+SNTB2+SNTG1+SNTG2 complex activates GABRA3+GABRB1+GABRG2 [SIGNOR; PMID 22626542]

Intercellular roles and location: cell surface, ion channel, plasma membrane, receptor, transmembrane, transporter